Pathway figure: Proposed paraherquamide A (13) and G (18) biosynthetic pathways
Paper: Molecular Basis for Spirocycle Formation in the Paraherquamide Biosynthetic Pathway. Amy E. Fraley, et al. J Am Chem Soc. ;142(5):2244-2252. PMC7065246, SF1
Candidate Homo sapiens genes, from OCR of the figure and alias matching: ATM, ATR, ANTXR1, MMAB, SERPINA2, DECR1, BRCA2, FANCD2, PSEN1, NMT1

Caption: Proposed paraherquamide A (13) and G (18) biosynthetic pathways. The functions of enzymes highlighted in red have been confirmed.
